Organism: Escherichia coli K-12 MG1655
Source: RegulonDB 14.5
Regulator type: transcription factor
Targets: 11 genes (1 activated, 10 repressed, 0 both)
Site symmetry: asymmetric
Sequences: binding site in capitals, flanks in lower case

Regulated transcription units and genes:
- nanXY (promoter yjhBp2, sigma32): nanX, 2,7-anhydro-N-acetylneuraminate transporter NanX; nanY, KpLE2 phage-like element; 2,7-anhydro-N-acetylneuraminate hydratase
    repressor, site tttttgatctGGTATAacaggtataa at -393.5 from the transcription start; confirmed evidence (binding of purified proteins; site mutation; gene expression analysis; high-throughput dna affinity purification (dap) sequencing). PMID 23935044, 34824476
    repressor, site tggtataacaGGTATAaaggtataca at -384.5 from the transcription start; confirmed evidence (binding of purified proteins; site mutation; gene expression analysis; high-throughput dna affinity purification (dap) sequencing; high-throughput genomic selex-chip evidence). PMID 23935044, 34824476, 29529243
    repressor, site caggtataaaGGTATAcagaaaagca at -376.5 from the transcription start; confirmed evidence (binding of purified proteins; site mutation; gene expression analysis; high-throughput dna affinity purification (dap) sequencing; high-throughput genomic selex-chip evidence). PMID 23935044, 34824476, 29529243
- nanCMS (promoter nanCp): nanC, N-acetylneuraminate outer membrane channel; nanM, N-acetylneuraminate mutarotase; nanS, N-acetyl-9-O-acetylneuraminate esterase
    repressor, site caggtataaaGGTGCAccaagatagt at 6.5 from the transcription start; confirmed evidence (a person inferred or reviewed a computer inference of sequence function based on similarity to a consensus sequence.; site mutation; binding of purified proteins; high-throughput genomic selex-chip evidence; gene expression analysis; high-throughput dna affinity purification (dap) sequencing). PMID 12890032, 15743943, 23935044, 29529243, 34824476, 15534208, 17238917
    repressor, site tttttgatctGGTATAacaggtataa at -11.5 from the transcription start; confirmed evidence (a person inferred or reviewed a computer inference of sequence function based on similarity to a consensus sequence.; site mutation; binding of purified proteins; high-throughput genomic selex-chip evidence; gene expression analysis; high-throughput dna affinity purification (dap) sequencing). PMID 12890032, 15743943, 23935044, 29529243, 34824476, 15534208, 17238917
    repressor, site tggtataacaGGTATAaaggtgcacc at -2.5 from the transcription start; confirmed evidence (a person inferred or reviewed a computer inference of sequence function based on similarity to a consensus sequence.; site mutation; binding of purified proteins; high-throughput genomic selex-chip evidence; gene expression analysis; high-throughput dna affinity purification (dap) sequencing). PMID 12890032, 15743943, 23935044, 29529243, 34824476, 15534208, 17238917
- nanATEK-yhcH (promoter nanAp, sigma70): nanA, N-acetylneuraminate lyase; nanT, N-acetylneuraminate:H+ symporter; nanE, probable N-acetylmannosamine-6-phosphate 2-epimerase; nanK, N-acetylmannosamine kinase; nanQ, N-acetylneuraminate anomerase
    repressor, site caggtataaaGGTATAtcgtttatca at 6.5 from the transcription start; confirmed evidence (binding of purified proteins; site mutation; gene expression analysis; high-throughput dna affinity purification (dap) sequencing; high-throughput genomic selex-chip evidence). PMID 12897000, 23935044, 9864311, 34824476, 29529243
    repressor, site tggtataacaGGTATAaaggtatatc at -2.5 from the transcription start; confirmed evidence (binding of purified proteins; site mutation; gene expression analysis; high-throughput dna affinity purification (dap) sequencing; high-throughput genomic selex-chip evidence). PMID 12897000, 23935044, 9864311, 34824476, 29529243
    repressor, site taattgatctGGTATAacaggtataa at -11.5 from the transcription start; confirmed evidence (binding of purified proteins; site mutation; gene expression analysis; high-throughput dna affinity purification (dap) sequencing; high-throughput genomic selex-chip evidence). PMID 12897000, 23935044, 9864311, 34824476, 29529243
- fimB (promoter fimBp2): fimB, Type 1 fimbriae regulatory protein FimB
    activator, site ttatacctgtTATACCagatcaaaaa at -727.5 from the transcription start; confirmed evidence (a person inferred or reviewed a computer inference of sequence function based on similarity to a consensus sequence.; site mutation; binding of purified proteins; high-throughput genomic selex-chip evidence; gene expression analysis; high-throughput dna affinity purification (dap) sequencing). PMID 12890032, 15534208, 15743943, 17238917, 23935044, 29529243, 34824476
    activator, site actatcttggTGCACCtttatacctg at -744.5 from the transcription start; confirmed evidence (a person inferred or reviewed a computer inference of sequence function based on similarity to a consensus sequence.; site mutation; binding of purified proteins; high-throughput genomic selex-chip evidence; gene expression analysis; high-throughput dna affinity purification (dap) sequencing). PMID 12890032, 15534208, 15743943, 17238917, 23935044, 29529243, 34824476
    activator, site ggtgcaccttTATACCtgttatacca at -736.5 from the transcription start; confirmed evidence (a person inferred or reviewed a computer inference of sequence function based on similarity to a consensus sequence.; site mutation; binding of purified proteins; high-throughput genomic selex-chip evidence; gene expression analysis; high-throughput dna affinity purification (dap) sequencing). PMID 12890032, 15534208, 15743943, 17238917, 23935044, 29529243, 34824476

Regulon: NanR regulon
The genes regulated by NanR, "N-acetyl-neuraminic acid regulator," are involved in N-acetyl-neuraminic acid (or sialic acid) transport and metabolism and in OFF/ON switching of type 1 fimbriation. N-acetylneuraminate (Neu5Ac), which is the most common sialic acid, induces the catabolism of sialic acids operons by directly inactivating NanR , converting the predominantly dimeric form of the repressor to an inactive monomer . NanR is a member of the FadR/GntR family. Members of this family have two domains, an N-terminal domain with a helix-turn-helix DNA-binding motif and a C-terminal domain with dimerization and effector-binding motifs. Three-dimensional models of the N terminus of FadR and NanR show topological similarities and a ~26% sequence identity between them . The NanR dimer regulates transcription when it binds, in an asymmetric manner, to a region of ~30 bp that contains a set of conserved operators with two or three exact, or nearly exact, repeats of the hexanucleotide sequence GGTATA; this binding occurs in a cooperative way and is mediated by an N-terminal extension of 32 residues in NanR However, this protein can be displaced from this region byN-acetyl-neuraminic acid (Neu5Ac), which causes a conformational change in the protein. One dimer of NarR binding to a molecule of Neu5Ac causes alteration of the DNA binding activity of the protein but not its oligomeric state. When this protein is repressing transcription, it overlaps the whole promoter region .
Encoded by: nanR
Also called: YhcK
Active forms: DNA-binding transcriptional dual regulator NanR
Inactive forms: NanR-N-acetylneuraminate
Effectors that inactivate it: N-acetylneuraminate
